Putative biochemical pathways involving MGAT3
Immune defects in Alzheimer's disease: new medications development. John R Cashman, et al. BMC Neurosci. 2008;9(Suppl 2):S13-S13. PMC2604897, F2

Putative biochemical pathways involving MGAT3. Shown are pathways and gene networks with reported interactions involving MGAT3 under various conditions. Pathway analysis was performed using IPA tools (Ingenuity). Interactions are shown by lines: lines with arrows represent direct interactions and lines without arrows indicate binding only. Solid lines show reported direct interactions and broken lines show indirect interactions. Functions are indicated by shapes: enzymes (diamonds), cytokines (squares), kinases (triangles), transcription regulators (horizontal ovals), transmembrane receptors (vertical ovals), transporters (trapezoids), complexes (concentric circles), and other (circles).

Candidate Homo sapiens genes, from OCR of the figure and alias matching: CP, TCF12, UNK
Candidate Mus musculus genes, from OCR of the figure and alias matching: Cp, Tcf12, Unk
